Antipsychotic regulation of NAFLD via sympathetic nervous system (SNS), metabolic, inflammatory, and endocrine factors
Understanding Mechanisms Underlying Non-Alcoholic Fatty Liver Disease (NAFLD) in Mental Illness: Risperidone and Olanzapine Alter the Hepatic Proteomic Signature in Mice. Bahman Rostama, et al. Int J Mol Sci. 2020 Dec;21(24):9362. PMC7763698, F5

Model of antipsychotic regulation of NAFLD via sympathetic nervous system (SNS), metabolic, inflammatory, and endocrine factors. We propose that antipsychotic (AA) associated increase in sympathetic activity impacts the liver by causing alterations in the hepatic proteome and associated pathways leading to hepatic steatosis and NAFLD. A hematoxylin and eosin stained liver from OLAN-treated mouse at 20× magnification and pathway analysis heat maps (red-shading—RIS; green-shading—OLAN) are shown in support of this model.

Candidate Homo sapiens genes, from OCR of the figure and alias matching: RASL12
